Bmerb1 (MGI:MGI:1914504)
GO-CAM causal activity model. Organism: Mus musculus.

Annotated activities:
- Bmerb1 acts causally upstream of or within negative regulation of cell motility involved in cerebral cortex radial glia guided migration (occurs in CNS neuron (sensu Vertebrata) (part of cerebral cortex)) [PMID 25099998]
- Bmerb1 acts causally upstream of or within negative regulation of microtubule depolymerization (occurs in CNS neuron (sensu Vertebrata) (part of cerebral cortex)) [PMID 25099998]
- Bmerb1 has protein binding; input Serpinb3c [PMID 11591653]
Other statements:
- Bmerb1 (located in microtubule cytoskeleton (part of CNS neuron (sensu Vertebrata))) [PMID 25099998]